DUMP biosynthesis in Sodalis glossinidius (strain morsitans)

Class: Pyrimidine metabolism

Sub-pathway: dUMP from dCTP (dUTP route)
Step 1 of 2: dCTP deaminase, gene dcd (SG0974), UniProt Q2NUC6, EC 3.5.4.13
  dCTP + H2O + H(+) = dUTP + NH4(+) [RHEA:22680]
  Evidence for the pathway: by sequence model
Step 2 of 2: Deoxyuridine 5'-triphosphate nucleotidohydrolase, gene dut (SG2210), UniProt Q2NQU0, EC 3.6.1.23
  dUTP + H2O = dUMP + diphosphate + H(+) [RHEA:10248]
  Cofactors: Mg(2+)
  Function: This enzyme is involved in nucleotide metabolism: it produces dUMP, the immediate precursor of thymidine nucleotides and it decreases the intracellular concentration of dUTP so that uracil cannot be incorporated into DNA.
  Evidence for the pathway: by sequence model
